Organism: Chloroflexus sp. Y-400-fl
Source: RegPrecise 3
Regulator type: RNA regulatory element
Size: 1 genes in 1 operons
Method: comparative genomics reconstruction; positions are relative to the first gene's start codon

Regulated operons:
Operon glyS
  Element: CATCGGCGATGATCC... at -227 (score 24.6)
  glyS (Chy400_2682): Glycyl-tRNA synthetase (EC 6.1.1.14)

Regulon: T-box(Gly) regulon
Biological process: Amino acid metabolism
Effector: Gly-tRNA
Regulator family: RF00230
Regulog: T-box(Gly) - Chloroflexia
